MNXR203773: reaction in the MetaNetX namespace

Reaction: diphosphate + 4'-(2'-deoxyguanylyl)kanamycin A = dGTP + kanamycin A
Mass and charge balanced.
Compounds:
- diphosphate (MNXM11; chebi:33019), HO7P2, charge -3, SMILES [H]OP(=O)([O-])OP(=O)([O-])[O-]
- 4'-(2'-deoxyguanylyl)kanamycin A (MNXM1412695; chebi:233248), C28H51N9O17P, charge 3, SMILES NC1=NC2=C(N=CN2[C@H]2C[C@H](O)[C@@H](COP(=O)([O-])O[C@H]3[C@H](O)[C@@H](O)[C@@H](O[C@H]4[C@H](O)[C@@H](O[C@H]5O[C@H](CO)[C@@H](O)[C@H]([NH3+])[C@H]5O)[C@H]([NH3+])C[C@@H]4[NH3+])O[C@@H]3C[NH3+])O2)C(=O)N1
- dGTP (MNXM344; chebi:61429), C10H12N5O13P3, charge -4, SMILES NC1=NC2=C(N=CN2[C@H]2C[C@H](O)[C@@H](COP(=O)([O-])OP(=O)([O-])OP(=O)([O-])[O-])O2)C(=O)N1
- kanamycin A (MNXM5195; chebi:58214), C18H40N4O11, charge 4, SMILES [NH3+]C[C@H]1O[C@H](O[C@H]2[C@H](O)[C@@H](O[C@H]3O[C@H](CO)[C@@H](O)[C@H]([NH3+])[C@H]3O)[C@H]([NH3+])C[C@@H]2[NH3+])[C@H](O)[C@@H](O)[C@@H]1O

The same reaction in each source database:
- Rhea 83719: kanamycin A + dGTP = 4'-(2'-deoxyguanylyl)kanamycin A + diphosphate
